Candidate Homo sapiens genes, from OCR of the figure and alias matching: IGF1, TSC2, CTNNB1
Candidate Mus musculus genes, from OCR of the figure and alias matching: Tsc2, Ty, Myc, Ctnnb1

Caption: Involvement of GSK-3β in the regulation of anabolic and catabolic signaling pathways. Please see description in the text above. Arrows indicate stimulatory signals, whereas T bars represent inhibitory signals. IGF-1—insulin-like growth factor-1, IR—insulin/insulin-like growth factor receptor, IRS-1—insulin receptor substrate-1, PKB—protein kinase B, UPP—ubiquitin-proteasome pathway, TSC2—tuberous sclerosis complex 2, mTORC1—mammalian/mechanistic target of rapamycin complex 1, p70S6K—ribosomal protein S6 kinase, 4E-BP1—eukaryotic initiation factor 4E binding protein, eIF2B-ε—epsilon subunit of the eukaryotic initiation factor 2B, c-Myc—c-myelocytomatosis oncogene (transcription factor).
Paper: The Role of GSK-3β in the Regulation of Protein Turnover, Myosin Phenotype, and Oxidative Capacity in Skeletal Muscle under Disuse Conditions. Timur M. Mirzoev, et al. Int J Mol Sci. 2021 May;22(10):5081. PMC8151958, F2
Pathway figure: GSK-3B in the Regulation of Protein Turnover, Myosin Phenotype, and Oxidative Capacity in Skeletal Muscle under Disuse Conditions
